Organism: Burkholderia cepacia AMMD
Source: RegPrecise 3
Regulator type: Transcription factor
Regulation mode: repressor
Size: 3 genes in 2 operons
Method: comparative genomics reconstruction; positions are relative to the first gene's start codon

Regulated operons:
Operon hcp-hcr
  Site: GATGCATCAGAGAAGCATC at -111 (score 4.9)
  hcp (Bamb_4090): Hydroxylamine reductase (EC 1.7.-.-)
  hcr (Bamb_4089): NADH oxidoreductase hcr (EC 1.-.-.-)
Operon hmp
  Site: GATGTATCGTATGTGCATG at -36 (score 4.9)
  hmp (Bamb_0627): Flavohemoprotein (Hemoglobin-like protein) (Flavohemoglobin) (Nitric oxide dioxygenase) (EC 1.14.12.17)

Regulon: NsrR regulon
Biological process: Nitrosative stress response
Effector: Nitric oxide
Regulator family: Rrf2
Regulator locus tag: Bamb_1786
Regulog: NsrR - Burkholderia
